PRUNE2: pathway-derived functional interactions
Reactome functional interaction network. Organism: Homo sapiens.

PRUNE2 is acted on by [expression control] EP300.